VAMP4: pathway-derived functional interactions
Reactome functional interaction network. Organism: Homo sapiens.

VAMP4 is acted on by [activation] RAB43.
VAMP4 is functionally linked, without direction, to [same complex, shared input] AAK1, ACTR2, ACTR3, AMPH, ARFRP1, ARL1, ARPC1A, ARPC2, ARPC3, ARPC4, ARPC5, BIN1, CLTA, CLTB, CLTC, CLTCL1, COG1, COG2, COG3, COG4, COG5, COG6, COG7, COG8, CTTN, DNAJC6, DNM2, EPS15, FCHO1, FCHO2, FNBP1, FNBP1L, GAK, GAPVD1, GCC1, GCC2, GOLGA1, GOLGA4, HIP1, HIP1R, HSPA8, ITSN1, NAPA, NECAP1, NSF, OCRL, PACSIN2, PIK3C2A, RAB5A, RAB6A, REPS1, RGP1, RIC1, SGIP1, SH3GL2, SNX9, STX16, STX6, SYNJ1, SYNJ2, SYS1, TMF1, TRIP10, VPS51, VPS52, VPS53, VPS54, VTI1A, WASL.
VAMP4 is inhibited by (-) [inhibition, same complex, shared input] AP2A1, AP2A2, AP2B1, AP2M1, AP2S1.